Organism: Homo sapiens
Source: OmniPath curated transcription factor targets

Targets, with the resources that list them (3):
- SPART (spartin): TRRUST; PMID 19307600
- TGFBR1 (transforming growth factor beta receptor 1): TRRUST; PMID 15221015
- ERBB4 (erb-b2 receptor tyrosine kinase 4): TRRUST; PMID 19561640

Transcription factor: WWP1 (WW domain containing E3 ubiquitin protein ligase 1)
